iECO111_1330: Folate Metabolism
Organism: Escherichia coli O111:H- str. 11128
9 reactions and 10 genes.

reaction | equation | compartment | EC | gene rule | PMID
GCALDD: Glycolaldehyde dehydrogenase | Glycolaldehyde + H2O + NAD+ → Glycolate + 2 H+ + NADH | cytosol | 1.2.1.21 | aldA | -
FOMETRi: Aminomethyltransferase | 5-Formyltetrahydrofolate + H+ → H2O + 5,10-Methenyltetrahydrofolate | cytosol | 2.1.2.10 | ygfA | -
MTHFC: Methenyltetrahydrofolate cyclohydrolase | H2O + 5,10-Methenyltetrahydrofolate ⇌ 10-Formyltetrahydrofolate + H+ | cytosol | 3.5.4.9, 1.5.1.15 | folD | -
FTHFD: Formyltetrahydrofolate deformylase | 10-Formyltetrahydrofolate + H2O → Formate + H+ + 5,6,7,8-Tetrahydrofolate | cytosol | 3.5.1.10 | purU | -
FTHFLi: Formate-tetrahydrofolate ligase | ATP + Formate + 5,6,7,8-Tetrahydrofolate → 10-Formyltetrahydrofolate + ADP + Phosphate | cytosol | 6.3.4.3 | - | -
GLYCL: Glycine Cleavage System | Glycine + NAD+ + 5,6,7,8-Tetrahydrofolate → CO2 + 5,10-Methylenetetrahydrofolate + NADH + Ammonium | cytosol | 1.4.4.2, 1.8.1.4, 2.1.2.10 | gcvH and gcvP and gcvT and lpd | -
MTHFD: Methylenetetrahydrofolate dehydrogenase (NADP) | 5,10-Methylenetetrahydrofolate + NADP+ ⇌ 5,10-Methenyltetrahydrofolate + NADPH | cytosol | 1.5.1.5 | folD | -
THFAT: Tetrahydrofolate aminomethyltransferase | H2O + 5,10-Methenyltetrahydrofolate → 5-Formyltetrahydrofolate + H+ | cytosol | 2.1.2.10 | glyA | -
MTHFR2: 5,10-methylenetetrahydrofolate reductase (NADH) | 2 H+ + 5,10-Methylenetetrahydrofolate + NADH → 5-Methyltetrahydrofolate + NAD+ | cytosol | 1.5.1.20 | metF | -